Organism: Mycobacterium bovis (strain ATCC BAA-935 / AF2122/97)

Sub-pathway: isopentenyl diphosphate from 1-deoxy-D-xylulose 5-phosphate
Step 1 of 6: 1-deoxy-D-xylulose 5-phosphate reductoisomerase, gene dxr (BQ2027_MB2895C), UniProt P64013, EC 1.1.1.267
  1-deoxy-D-xylulose 5-phosphate + NADPH + H(+) => 2-C-methyl-D-erythritol 4-phosphate + NADP(+) [RHEA:13717]
  Cofactors: Mg(2+), Mn(2+)
  Evidence for the pathway: by sequence model
Step 2 of 6: 2-C-methyl-D-erythritol 4-phosphate cytidylyltransferase, gene ispD (BQ2027_MB3613C), UniProt Q7TW54, EC 2.7.7.60
  2-C-methyl-D-erythritol 4-phosphate + CTP + H(+) = 4-CDP-2-C-methyl-D-erythritol + diphosphate [RHEA:13429]
  Function: Catalyzes the formation of 4-diphosphocytidyl-2-C-methyl-D-erythritol from CTP and 2-C-methyl-D-erythritol 4-phosphate (MEP).
  Evidence for the pathway: by sequence model
Step 3 of 6: 4-diphosphocytidyl-2-C-methyl-D-erythritol kinase, gene ispE (BQ2027_MB1038), UniProt P65179, EC 2.7.1.148
  4-CDP-2-C-methyl-D-erythritol + ATP = 4-CDP-2-C-methyl-D-erythritol 2-phosphate + ADP + H(+) [RHEA:18437]
  Function: Catalyzes the phosphorylation of the position 2 hydroxy group of 4-diphosphocytidyl-2C-methyl-D-erythritol.
  Evidence for the pathway: by sequence model
Step 4 of 6: 2-C-methyl-D-erythritol 2,4-cyclodiphosphate synthase, gene ispF (BQ2027_MB3612C), UniProt P65184, EC 4.6.1.12
  4-CDP-2-C-methyl-D-erythritol 2-phosphate = 2-C-methyl-D-erythritol 2,4-cyclic diphosphate + CMP [RHEA:23864]
  Cofactors: a divalent metal cation
  Function: Involved in the biosynthesis of isopentenyl diphosphate (IPP) and dimethylallyl diphosphate (DMAPP), two major building blocks of isoprenoid compounds. Catalyzes the conversion of 4-diphosphocytidyl-2-C-methyl-D-erythritol 2-phosphate (CDP-ME2P) to 2-C-methyl-D-erythritol 2,4-cyclodiphosphate (ME-CPP) with a corresponding release of cytidine 5-monophosphate (CMP).
  Evidence for the pathway: by sequence model
Step 5 of 6: 4-hydroxy-3-methylbut-2-en-1-yl diphosphate synthase (flavodoxin), gene ispG (BQ2027_MB2893C), UniProt Q7TXN6, EC 1.17.7.3
  (2E)-4-hydroxy-3-methylbut-2-enyl diphosphate + oxidized [flavodoxin] + H2O + 2 H(+) = 2-C-methyl-D-erythritol 2,4-cyclic diphosphate + reduced [flavodoxin] [RHEA:43604]
  Cofactors: [4Fe-4S] cluster
  Function: Converts 2C-methyl-D-erythritol 2,4-cyclodiphosphate (ME-2,4cPP) into 1-hydroxy-2-methyl-2-(E)-butenyl 4-diphosphate.
  Evidence for the pathway: by sequence model
Step 6 of 6: 4-hydroxy-3-methylbut-2-enyl diphosphate reductase 1, gene ispH1 (BQ2027_MB1140), UniProt P0A5I1, EC 1.17.7.4
  isopentenyl diphosphate + 2 oxidized [2Fe-2S]-[ferredoxin] + H2O = (2E)-4-hydroxy-3-methylbut-2-enyl diphosphate + 2 reduced [2Fe-2S]-[ferredoxin] + 2 H(+) [RHEA:24488]
  dimethylallyl diphosphate + 2 oxidized [2Fe-2S]-[ferredoxin] + H2O = (2E)-4-hydroxy-3-methylbut-2-enyl diphosphate + 2 reduced [2Fe-2S]-[ferredoxin] + 2 H(+) [RHEA:24825]
  Cofactors: [4Fe-4S] cluster
  Evidence for the pathway: by sequence model
Step 6 of 6: 4-hydroxy-3-methylbut-2-enyl diphosphate reductase 2, gene ispH2 (BQ2027_MB3414C), UniProt P0A5I3, EC 1.17.7.4
  isopentenyl diphosphate + 2 oxidized [2Fe-2S]-[ferredoxin] + H2O = (2E)-4-hydroxy-3-methylbut-2-enyl diphosphate + 2 reduced [2Fe-2S]-[ferredoxin] + 2 H(+) [RHEA:24488]
  dimethylallyl diphosphate + 2 oxidized [2Fe-2S]-[ferredoxin] + H2O = (2E)-4-hydroxy-3-methylbut-2-enyl diphosphate + 2 reduced [2Fe-2S]-[ferredoxin] + 2 H(+) [RHEA:24825]
  Cofactors: [4Fe-4S] cluster
  Function: Catalyzes the conversion of 1-hydroxy-2-methyl-2-(E)-butenyl 4-diphosphate (HMBPP) into a mixture of isopentenyl diphosphate (IPP) and dimethylallyl diphosphate (DMAPP). Acts in the terminal step of the DOXP/MEP pathway for isoprenoid precursor biosynthesis.
  Evidence for the pathway: by sequence model

Pathway: isopentenyl diphosphate biosynthesis via DXP pathway (isoprenoid biosynthesis) in Mycobacterium bovis (strain ATCC BAA-935 / AF2122/97).
